MNXR199851: reaction in the MetaNetX namespace

Reaction: leporin B + an oxidized flavin + H2O = leporin C + a reduced flavin + O2
Not balanced or not checked.
Compounds:
- leporin B (MNXM1559753; metacycM:CPD-25617), C22H25NO3, charge 0, SMILES C/C=C/[C@@H]1OC2=C(C(=O)N(O)C=C2C2=CC=CC=C2)[C@@H]2[C@H]1CCC[C@H]2C
- an oxidized flavin (MNXM729100; chebi:60531), C12H8N4O2*, charge -1, SMILES [*]N1C2=CC(C)=C(C)C=C2N=C2C(=O)[N-]C(=O)N=C21
- H2O (WATER; mnx:WATER), H2O, charge 0, SMILES [H]O[H]
- leporin C (MNXM1559754; metacycM:CPD-25618), C22H25NO2, charge 0, SMILES C/C=C/[C@@H]1OC2=C(C(=O)NC=C2C2=CC=CC=C2)[C@@H]2[C@H]1CCC[C@H]2C
- a reduced flavin (MNXM728238; chebi:62787), C12H11N4O2*, charge 0, SMILES [*]N1C2=CC(C)=C(C)C=C2NC2=C1NC(=O)NC2=O
- O2 (MNXM735438; chebi:15379), O2, charge 0, SMILES O=O
EC numbers: 1.14.14

The same reaction in each source database:
- MetaCyc RXN-23167: leporin C + dioxygen + a reduced [NADPH-hemoprotein reductase] => leporin B + H2O + an oxidized [NADPH-hemoprotein reductase]
